Relations of Homo sapiens 7alpha-hydroxycholesterol in HumanCyc, through Pathway Commons
The pairs below are inferred automatically from reactions and complexes. Any citations are for those, not for the pair itself.

7alpha-hydroxycholesterol is produced from cholesterol [PMID 2384150, 12093894, 12543708].
7alpha-hydroxycholesterol is used to produce 7alpha-hydroxycholest-4-en-3-one [PMID 11067870, 12679481].